HJV
Organism: Homo sapiens
Identifier: Q6ZVN8
Protein name: Hemojuvelin

Regulation collected from pathway and interaction resources:
- BMP2 (Bone morphogenetic protein 2) acts on HJV [CellTalkDB, Cellinker, DIP, EMBRACE, Fantom5, HINT, Ramilowski2015, STRING, Wang, connectomeDB2020, iTALK; PMID 18287331, 25938661, 18335997]
- BMP6 (Bone morphogenetic protein 6) acts on HJV [CellTalkDB, InnateDB, connectomeDB2020; PMID 23029472, 19252486]
- NEO1 (Neogenin) inhibits HJV [Cellinker, IntAct, KEGG, Wang; PMID 32589946, 18335997]
- TMPRSS6 (Transmembrane protease serine 6) activates HJV [IntAct, Wang; PMID 18976966, 19357398]
- BMP4 (Bone morphogenetic protein 4) acts on HJV [CellTalkDB, EMBRACE, Fantom5, STRING, Wang, iTALK; PMID 18326817]
- BMP5 (Bone morphogenetic protein 5) acts on HJV [CellTalkDB, EMBRACE, Fantom5, STRING, connectomeDB2020, iTALK; PMID 23029472]
- BMP7 (Bone morphogenetic protein 7) acts on HJV [connectomeDB2020; PMID 23029472]
- FST (Follistatin) acts on HJV [CellTalkDB, EMBRACE, Fantom5, STRING, iTALK; PMID 32196115]
- RGMA (Repulsive guidance molecule A) acts on HJV [CellTalkDB, EMBRACE, Fantom5, STRING, iTALK; PMID 32196115]
- RGMB (Repulsive guidance molecule B) acts on HJV [CellTalkDB, EMBRACE, Fantom5, STRING, iTALK; PMID 32196115]
- FOXP3 (Forkhead box protein P3) regulates transcription of HJV [HTRIdb; PMID 20554955]
- TRIM28 (Transcription intermediary factor 1-beta) regulates transcription of HJV [PAZAR; PMID 17542650]

Intercellular roles and location: adhesion, cell adhesion, cell surface, ecm, extracellular, plasma membrane, receptor, transmembrane, transmembrane predicted